Organism: Mycobacterium leprae (strain TN)

Sub-pathway: 5-aminolevulinate from L-glutamyl-tRNA(Glu)
Step 1 of 2: Glutamyl-tRNA reductase, gene hemA (ML2422), UniProt P46724, EC 1.2.1.70
  (S)-4-amino-5-oxopentanoate + tRNA(Glu) + NADP(+) = L-glutamyl-tRNA(Glu) + NADPH + H(+) [RHEA:12344]
  Function: Catalyzes the NADPH-dependent reduction of glutamyl-tRNA(Glu) to glutamate 1-semialdehyde (GSA).
  Evidence for the pathway: by sequence model
Step 2 of 2: Glutamate-1-semialdehyde 2,1-aminomutase, gene hemL (ML2414), UniProt P46716, EC 5.4.3.8
  (S)-4-amino-5-oxopentanoate = 5-aminolevulinate [RHEA:14265]
  Cofactors: pyridoxal 5'-phosphate
  Location: Cytoplasm

Sub-pathway: coproporphyrinogen-III from 5-aminolevulinate
Step 1 of 4: Delta-aminolevulinic acid dehydratase, gene hemB (ML2419), UniProt P46723, EC 4.2.1.24
  2 5-aminolevulinate = porphobilinogen + 2 H2O + H(+) [RHEA:24064]
  Function: Catalyzes an early step in the biosynthesis of tetrapyrroles. Binds two molecules of 5-aminolevulinate per subunit, each at a distinct site, and catalyzes their condensation to form porphobilinogen (By similarity).
Step 2 of 4: Porphobilinogen deaminase, gene hemC (ML2421), UniProt Q49808, EC 2.5.1.61
  4 porphobilinogen + H2O = hydroxymethylbilane + 4 NH4(+) [RHEA:13185]
  Cofactors: dipyrromethane
  Function: Tetrapolymerization of the monopyrrole PBG into the hydroxymethylbilane pre-uroporphyrinogen in several discrete steps.
Step 4 of 4: Uroporphyrinogen decarboxylase, gene hemE (ML1043), UniProt P46809, EC 4.1.1.37
  uroporphyrinogen III + 4 H(+) = coproporphyrinogen III + 4 CO2 [RHEA:19865]
  Location: Cytoplasm
  Evidence for the pathway: by sequence model

Pathway: protoporphyrin-IX biosynthesis (porphyrin-containing compound metabolism) in Mycobacterium leprae (strain TN).
